Relations of Homo sapiens CACNA1H in PhosphoSitePlus, through Pathway Commons

CACNA1H has its phosphorylation controlled by CAMK2A [PMID 16917542, 38001892]; CAMK2G [PMID 16917542, 38001892]; PRKACA [PMID 19131331, 38001892].